MetaCyc pathway: 6-hydroxymethyl-dihydropterin diphosphate biosynthesis II (Methanocaldococcus)

7 reactions in ModelSEED biochemistry, ordered through shared intermediates.

1. rxn20834 | GTP cyclohydrolase IV | H2O + GTP => PPi + Formate + H+ + 7,8-dihydroneopterin 2',3'-cyclic phosphate | EC 3.5.4.39
2. rxn22815 | 7,8-dihydro-D-neopterin 2',3'-cyclic phosphate phosphodiesterase | H2O + 7,8-dihydroneopterin 2',3'-cyclic phosphate => H+ + Dihydroneopterin phosphate | EC 3.1.4.56
3. rxn03168 | R04621 | H2O + Dihydroneopterin phosphate => Phosphate + Dihydroneopterin | EC 3.6.1.-; dG'0 -3.6 +/- 0.3 kcal/mol (eQuilibrator)
4. rxn02504 | 2-amino-4-hydroxy-6-(D-erythro-1,2,3-trihydroxypropyl)-7,8-dihydropteridine glycolaldehyde-lyase | Dihydroneopterin <=> Glycolaldehyde + 6-hydroxymethyl dihydropterin | EC 4.1.2.25
5. rxn02503 | ATP:2-amino-4-hydroxy-6-hydroxymethyl-7,8-dihydropteridine 6'-pyrophosphotransferase | ATP + 6-hydroxymethyl dihydropterin <=> AMP + H+ + 2-Amino-4-hydroxy-6-hydroxymethyl-7-8-dihydropteridinediphosphate | EC 2.7.6.3
6. rxn22816 | RXN-12357.c | H2O + 7,8-dihydroneopterin 2',3'-cyclic phosphate => H+ + 7,8-dihydro-D-neopterin 2'-phosphate
7. rxn22817 | RXN-12358.c | H2O + 7,8-dihydro-D-neopterin 2'-phosphate => Phosphate + Dihydroneopterin | EC 3.6.1.-; dG'0 -4.6 +/- 0.4 kcal/mol (eQuilibrator)

Classes: 6-Hydroxymethyl-Dihydropterin Diphosphate Biosynthesis; Folate Biosynthesis; Vitamin Biosynthesis; Cofactor, Prosthetic Group, Electron Carrier, and Vitamin Biosynthesis